MNXR157963: Mannosyltransferase man(a1-2)man

Reaction: Cytoplasmic O antigen group O:8 partial repeat unit (1) on undecaprenyl diphosphate carrier + GDP-alpha-D-mannose = Cytoplasmic O antigen group O:8 partial repeat unit (2) on undecaprenyl diphosphate carrier + GDP
Not balanced or not checked.
Compounds:
- Cytoplasmic O antigen group O:8 partial repeat unit (1) on undecaprenyl diphosphate carrier (MNXM1094344; biggM:udcdpgal_a1_3_man)
- GDP-alpha-D-mannose (MNXM1104188; chebi:57527), C16H23N5O16P2, charge -2, SMILES NC1=NC2=C(N=CN2[C@@H]2O[C@H](COP(=O)([O-])OP(=O)([O-])O[C@H]3O[C@H](CO)[C@@H](O)[C@H](O)[C@@H]3O)[C@@H](O)[C@H]2O)C(=O)N1
- Cytoplasmic O antigen group O:8 partial repeat unit (2) on undecaprenyl diphosphate carrier (MNXM1094345; biggM:udcdpgal_a1_3_man_a1_2_man)
- GDP (MNXM1103285; chebi:58189), C10H12N5O11P2, charge -3, SMILES NC1=NC2=C(N=CN2[C@@H]2O[C@H](COP(=O)([O-])OP(=O)([O-])[O-])[C@@H](O)[C@H]2O)C(=O)N1

The same reaction in each source database:
- BiGG GTMAN12MAN (Mannosyltransferase man(a1-2)man): GDP C10H12N5O11P2 + Cytoplasmic O antigen group O:8 partial repeat unit (2) on undecaprenyl diphosphate carrier = GDP-D-mannose + Cytoplasmic O antigen group O:8 partial repeat unit (1) on undecaprenyl diphosphate carrier
